Reaction: 8-chloroquinolin-2(1H)-one (MNXM1100760) + AH2 (MNXM1105763) = A (MNXM35) + 8-chloroquinoline (MNXM6973) + H2O (WATER)
Not balanced or not checked.

The same reaction in each source database:
- Rhea: 8-chloroquinoline + A + H2O = 8-chloroquinolin-2(1H)-one + AH2

Names: quinoline 2-oxidoreductase
EC numbers: 1.3.99.17 (quinoline 2-oxidoreductase)
Source identifiers: Rhea 25940
MetaNetX MNXR166442
